Organism: Mus musculus

Receptors in cell-cell communication lists:
1. Grid2 (Glutamate receptor ionotropic, delta-2): listed by CellChatDB v2; Glutamate signalling; non-protein signaling; PMID 24155668, 14612154

Ligand: Nrxn1+Cbln1